Al+++ (cpd24344) in ModelSEED biochemistry

formula Al, charge 3, mass 27.0; SMILES [Al+3]; InChIKey REDXJYDRNCIFBQ-UHFFFAOYSA-N

Synonyms: Al+3; Al3+; AlIII; Aluminum; Aluminum ion; aluminium(3+); aluminium(III)

MetaCyc CPD-1484

Formed in:
- Al+++ [inside] <=> Al+++ [outside] (rxn39164)